MIRLET7I (microRNA let-7i)
Signalling relations curated in SPIKE. Organism: Homo sapiens.

- Member of: let-7 (family)
- Downstream: MIRLET7I inhibits (-) TLR4. quantitative RT-PCR [Chen 2007, PMID 17660297]